PCMTD1 (protein-L-isoaspartate (D-aspartate) O-methyltransferase domain containing 1)
Signalling relations curated in SPIKE. Organism: Homo sapiens.

- Upstream: ATM regulates (effect not stated) PCMTD1 by phosphorylation. Shelly
- Upstream: MYC inhibits (-) PCMTD1 by transcription regulation. MYC putative target genes [Zeller 2006, PMID 17093053]